Reaction: type-1 transmembrane proteins (MNXM1566614) + H2O (WATER) = cleaved type-1 transmembrane proteins (MNXM16749)
Not balanced or not checked.

The same reaction in each source database:
- MetaCyc: H2O + type-1 transmembrane proteins => cleaved type-1 transmembrane proteins

Names: rhomboid protease
EC numbers: 3.4.21.105 (rhomboid protease)
Source identifiers: MetaCyc 3.4.21.105-RXN
MetaNetX MNXR196475
